Histone poly-ADP-ribosylation of histone H2B at Glu-35 by Parp1 that prevents phosphorylation at of histone H2B at Ser-36 by Prkaa1 (Mouse)
GO-CAM causal activity model. Organism: Mus musculus.

Steps, upstream to downstream:
1. protein ADP-ribosyltransferase-substrate adaptor activity, enabled by Nmnat1 [PMID 32822587]
   input: Parp1 [PMID 32822587]
   occurs in: chromatin [PMID 32822587]
   part of: negative regulation of DNA-templated transcription [PMID 32822587]
   directly positively regulates (+) step 2 (Parp1 NAD+-histone H2BE35 glutamate ADP-ribosyltransferase activity) [PMID 32822587]

2. NAD+-histone H2BE35 glutamate ADP-ribosyltransferase activity, enabled by Parp1 [PMID 32822587]
   occurs in: chromatin [PMID 20647423]
   part of: negative regulation of DNA-templated transcription (part of negative regulation of adipose tissue development) [PMID 32822587]
   directly negatively regulates (-) step 3 (Prkaa1 histone H2BS36 kinase activity) [PMID 32822587]

3. histone H2BS36 kinase activity, enabled by Prkaa1 [PMID 20647423, PMID 32822587]
   occurs in: chromatin [PMID 32822587]
   part of: positive regulation of DNA-templated transcription (part of positive regulation of adipose tissue development) [PMID 20647423]

Gene products: Nmnat1, Parp1, Prkaa1